Organism: Bartonella tribocorum (strain DSM 28219 / CCUG 45778 / CIP 105476 / IBS 506)

Sub-pathway: 3-deoxy-D-manno-octulosonate from D-ribulose 5-phosphate
Step 2 of 3: 2-dehydro-3-deoxyphosphooctonate aldolase, gene kdsA (BT_0855), UniProt A9IS46, EC 2.5.1.55
  D-arabinose 5-phosphate + phosphoenolpyruvate + H2O = 3-deoxy-alpha-D-manno-2-octulosonate-8-phosphate + phosphate [RHEA:14053]
  Location: Cytoplasm
  Evidence for the pathway: by sequence model

Pathway: 3-deoxy-D-manno-octulosonate biosynthesis (carbohydrate biosynthesis) in Bartonella tribocorum (strain DSM 28219 / CCUG 45778 / CIP 105476 / IBS 506).
